EC 2.5.1.35: aspulvinone dimethylallyltransferase (BRENDA)
Reaction: 2 dimethylallyl diphosphate +
Synonyms: dimethylallyl pyrophosphate:aspulvinone dimethylallyltransferase, dimethylallyltransferase, aspulvinone

Protein:
- IAM 2054; Aspergillus terreus, Aspergillus terreus IAM 2054 [Takahashi 1978, Sagami 1985]

Natural substrates and products:
- enzyme is involved in biosynthesis of aspulvinone pigments; Aspergillus terreus, Aspergillus terreus IAM 2054 [Takahashi 1978]

Substrates and products:
- (E)-3-methylpent-2-enyl diphosphate + aspulvinone E -> ?; Aspergillus terreus, Aspergillus terreus IAM 2054 [Sagami 1985]
- (E)-3-methylpent-2-enyl diphosphate + aspulvinone E -> ? (35% of the activity with dimethylallyl diphosphate); Aspergillus terreus, Aspergillus terreus IAM 2054 [Takahashi 1978]
- (E)-butenyl diphosphate + aspulvinone E -> ?; Aspergillus terreus, Aspergillus terreus IAM 2054 [Sagami 1985]
- (E)-butenyl diphosphate + aspulvinone E -> ? (10% of the activity with dimethylallyl diphosphate); Aspergillus terreus [Takahashi 1978]
- cycloheptylideneethyl diphosphate + aspulvinone E -> ?; Aspergillus terreus [Sagami 1985]
- cycloheptylideneethyl diphosphate + aspulvinone E -> ? (10% of the activity with dimethylallyl diphosphate); Aspergillus terreus [Takahashi 1978]
- cyclohexylideneethyl diphosphate + aspulvinone E -> ?; Aspergillus terreus, Aspergillus terreus IAM 2054 [Sagami 1985]
- cyclohexylideneethyl diphosphate + aspulvinone E -> ? (35% of the activity with dimethylallyl diphosphate); Aspergillus terreus, Aspergillus terreus IAM 2054 [Takahashi 1978]
- cyclopentylideneethyl diphosphate + aspulvinone E -> ?; Aspergillus terreus, Aspergillus terreus IAM 2054 [Sagami 1985]
- cyclopentylideneethyl diphosphate + aspulvinone E -> ? (35% of the activity with dimethylallyl diphosphate); Aspergillus terreus, Aspergillus terreus IAM 2054 [Takahashi 1978]
- dimethylallyl diphosphate + aspulvinone E -> diphosphate + aspulvinone H; Aspergillus terreus, Aspergillus terreus IAM 2054 [Takahashi 1978]
- dimethylallyl diphosphate + aspulvinone E -> diphosphate + aspulvinone H (i.e. dihydroxypulvinone); Aspergillus terreus, Aspergillus terreus IAM 2054 [Sagami 1985]
- dimethylallyl diphosphate + aspulvinone G -> ?; Aspergillus terreus [Takahashi 1978]
- dimethylallyl diphosphate + aspulvinone G -> ? (i.e. trihydroxypulvinone, 71% of the activity with aspulvinone E); Aspergillus terreus [Sagami 1985]
- dimethylallyl diphosphate + aspulvinone I -> ? (75% of the activity with aspulvinone E); Aspergillus terreus [Takahashi 1978]
- dimethylallyl diphosphate + aspulvinone I-c -> ? (13% of the activity with aspulvinone E); Aspergillus terreus [Takahashi 1978]
- dimethylallyl diphosphate + atromentic acid -> ? (7% of the activity with aspulvinone E); Aspergillus terreus [Takahashi 1978]
- dimethylallyl diphosphate + pulvinone -> ? (6% of the activity with aspulvinone E); Aspergillus terreus [Takahashi 1978]

Activators (+):
- Triton X-100 (0.025%, activates 1.5times); Aspergillus terreus [Sagami 1985]
- Tween 80 (0.025%, activates 2.3times); Aspergillus terreus [Sagami 1985]

Inhibitors (-):
- (NH4)2SO4; Aspergillus terreus [Sagami 1985]
- Aspulvinone E dimethyl ether; Aspergillus terreus [Takahashi 1978]
- Bromophenol blue; Aspergillus terreus [Takahashi 1978, Sagami 1985]
- diphosphate; Aspergillus terreus [Sagami 1985]
- diphosphate (noncompetitive against aspulvinone, mixed type against dimethylallyl diphosphate); Aspergillus terreus [Takahashi 1978]
- isopentenyl diphosphate; Aspergillus terreus [Takahashi 1978]
- lecithin (0.025%, 69% inhibition); Aspergillus terreus [Sagami 1985]

Ki:
- 0.0178 mM for diphosphate; Aspergillus terreus [Sagami 1985]
- 0.0178 mM for diphosphate (inhibition against dimethylallyl diphosphate); Aspergillus terreus [Takahashi 1978]
- 0.05 mM for diphosphate; Aspergillus terreus [Sagami 1985]
- 0.05 mM for diphosphate (inhibition against aspulvinone); Aspergillus terreus [Takahashi 1978]

KM:
- 0.0077 mM for aspulvinone G; Aspergillus terreus [Takahashi 1978, Sagami 1985]
- 0.0137 mM for aspulvinone E; Aspergillus terreus [Takahashi 1978, Sagami 1985]
- 0.04 mM for dimethylallyl diphosphate; Aspergillus terreus [Takahashi 1978, Sagami 1985]

Specific activity:
- 0.0294 µmol/min/mg; Aspergillus terreus [Takahashi 1978, Sagami 1985]

Source tissue:
- mycelium; Aspergillus terreus [Takahashi 1978, Sagami 1985]

Subunits:
- hexamer (6 * 45000, SDS-PAGE); Aspergillus terreus [Takahashi 1978, Sagami 1985]

Molecular weight:
- 240000-270000 Da (gel filtration); Aspergillus terreus [Takahashi 1978, Sagami 1985]
- 45000 Da (6 * 45000, SDS-PAGE); Aspergillus terreus [Takahashi 1978, Sagami 1985]

pH optimum:
- 7; Aspergillus terreus [Takahashi 1978]

Stability:
- addition of 2-mercaptoethanol does not affect stability; Aspergillus terreus [Takahashi 1978]

Storage:
- -20°C, stable for 1 week; Aspergillus terreus [Takahashi 1978, Sagami 1985]
- 4°C, 50% loss of activity after 3 weeks; Aspergillus terreus [Takahashi 1978, Sagami 1985]

References:
[Takahashi 1978] Takahashi, I.; Ojima, N.; Ogura, K.; Seto, S. Purification and characterization of dimethylallyl pyrophosphate: aspulvinone dimethylallyltransferase from Aspergillus terreus (1978), Biochemistry, 17, 2696-2702.
[Sagami 1985] Sagami, I.; Ojima, N.; Ogura, K.; Seto, S. Aspulvinone dimethylallyltransferase (1985), Methods Enzymol., 110, 320-326.